MiRNA dependent regulation of DSB repair during cell cycle
MicroRNAs down-regulate homologous recombination in the G1 phase of cycling cells to maintain genomic stability. Young Eun Choi, et al. eLife. 2014;3:e02445. PMC4031983, F8

Model of miRNA-dependent regulation of DSB repair during cell cycle. The balance of HR and NHEJ in dividing cells is crucial for efficient DSB repair. NHEJ is the preferred pathway in the G1 phase with 53BP1 and the Ku complex binding the broken DNA end. miRNAs (such as miR-1255b and miR-193b*) suppress HR factors, particularly BRCA1, preventing end resection of the DNA lesions. However, when these miRNAs are inhibited or deleted it may disrupt the correct choice of DSB repair pathway. Ectopic over expression of BRCA1 will allow CtIP-mediated resection in G1 cells, preventing NHEJ. Furthermore, HR-mediated repair in G1 is detrimental to cell health as it would lead to LOH. In S-phase, DSBs are predominantly repaired by HR and down-regulation of miRNAs targeting BRCA1, BRCA2 and RAD51 may be important in ensuring efficient HR-mediated DSB repair. Over-expression of miRNAs (such as miR-1255b, miR-193b*, and miR-148b*) targeting BRCA1, BRCA2 and RAD51 in the S phase will impede various steps of HR, and the HR deficiency will sensitize these cells to PARP inhibitors.DOI: http://dx.doi.org/10.7554/eLife.02445.017

Possible Homo sapiens genes, matched automatically to the figure's text: BRCA1, RAD51, IMPACT, BRCA2
